diacylglycerol biosynthesis (PUFA enrichment in oilseed)

Organisms with evidence: Arabidopsis thaliana, Carthamus tinctorius
Source: PlantCyc 17.0

Reaction steps:
1. a phosphatidylcholine + a 1,2-diacyl-sn-glycerol => a 1,2-diacyl-sn-glycerol + a phosphatidylcholine (EC 2.7.8; RXN-12386)
   enzyme: phosphatidylcholine:diacylglycerol cholinephosphotransferase [Arabidopsis thaliana], encoded by AT3G15820
2. a phosphatidylcholine + CMP + H+ <=> a 1,2-diacyl-sn-glycerol + CDP-choline (EC 2.7.8.2; RXN-5781)
   enzyme: CDP-choline:1,2-diacylglycerol cholinephosphotransferase [Carthamus tinctorius], gene not recorded
   enzyme: CDP-Ethanolamine:DAG Ethanolamine phosphotransferase [Chlamydomonas reinhardtii], encoded by EPT1 (CHLREDRAFT_79396); evidence: PMID 15369819. Note: Ethanolamine phosphotransferase, ortholog to arabidopsis genes : AT1G135601, AT1G135602 (AMINOALCOHOLPHOSPHOTRANSFERASE) CDP-Etn:DAG Ethanolamine phosphotransferase in Kennedy pathway for PtdEtn biosynthesis MapMan: 11.3 lipid metabolism.Phospholipid synthesis
   enzyme: CDP-choline:1,2-diacylglycerol cholinephosphotransferase [Glycine max], encoded by AAPT1; inhibited by CDP-ethanolamine (competitive), CDP-choline (competitive)
   enzyme: CDP-choline:1,2-diacylglycerol cholinephosphotransferase [Arabidopsis thaliana], encoded by ATAAPT2 (AT3G25585), AT1G13560

Genes (5): AT3G15820, EPT1, AAPT1, ATAAPT2, AT1G13560

Identifier: PWY-6804
Pathway class: Fatty Acid and Lipid Biosynthesis
Linked pathways: a 1,2-diacyl-sn-glycerol -> diacylglycerol and triacylglycerol biosynthesis
Expected taxonomic range: Spermatophyta
References: PMID 19833868, 19329563

Summary:
Triacyglycerols (TAG) from vegetable oils are a major source of essential fatty acids in human diet, namely polyunsaturated fatty acids (PUFA) linoleate (18:2) and linolenate (18:3). In oilseeds, TAG is synthesized via the Kennedy pathway, where the precursor diacylglycerol (DAG) is de novo synthesized from glycerol-3-phosphate. In addition to the Kennedy pathway, there are several other paths supplying DAG for TAG biosynthesis during seed development in plants [PMID 19329563]. Since further desaturation of 18:1 to form 18:2 and 18:3 occurs mainly in phosphatidylcholine (PC, see phospholipid desaturation), together, these alternative paths in converting PC to DAG can provide enrichment of the PUFA content in TAG. 1) reverse reaction of CDP-choline:1,2-diacylglycerol cholinephosphotransferase (CPT, 2.7.8.2) Radio tracer studies using microsomes isolated from developing safflower cotyledons indicated that CPT catalyzes a reversible exchange of diacylglycerol moieties between pools of PC and DAG. The maximum activity of CPT coincides with the maximum rate of accumulation of PC and TAG. It is very plausible that the releasing of PUFA-contained DAG from PC, catalyzed by the reverse activity of CPT, may contribute to the enrichment of PUFA in TAG. 2) phosphatidylcholine:diacylglycerol cholinephosphotransferase A novel enzyme was recently isolated from Arabidopsis [PMID 19833868]. The Arabidopsis phosphatidylcholine:diacylglycerol cholinephosphotransferase, encoded by ROD1, catalyzes the transfer of phosphocholine head group from PC to DAG. The interconversion of PC and DAG catalyzed by ROD1 provides a major route through which 18:1 (in DAG) enters PC for further desaturation, and in turn the PUFAs 18:2 and 18:3 (in PC) re-enter to the DAG pool for TAG biosynthesis. Arabidopsis ROD1 mutants had a 40% reduction of 18:2 and 18:3 in the seed TAG. It was postulated that a phospholipase C (3.1.4.3) activity may also generate DAG for TAG synthesis. However no such activity has been reported in developing seeds [PMID 19329563]. Besides the paths depicted here, an acyl editing mechanism also exists that can further enrich PUFA in oilseed TAG [PMID 19329563].
